MNXR165202: reaction in the MetaNetX namespace

Reaction: a chalcone synthase (MNXM1089713) + pinocembrin chalcone (MNXM5901) = (8E)-3,5,7-trioxo-9-phenylnon-8-enoyl-[chalcome synthase] (MNXM743848)
Mass and charge balanced.

The same reaction in each source database:
- MetaCyc RXN-20997: (8E)-3,5,7-trioxo-9-phenylnon-8-enoyl-[chalcome synthase] => pinocembrin chalcone + a chalcone synthase
